Source: MiMeDB, the Microbial Metabolites Database

Reactions (main precursor => main product):
2-Methyl-4-amino-5-hydroxymethylpyrimidine diphosphate => Thiamine monophosphate; enzyme: Thiamine biosynthetic bifunctional enzyme; found in 1 microbe; source PathBank
5-(2-Hydroxyethyl)-4-methylthiazole => 4-methyl-5-(2-phosphooxyethyl)-thiazole; enzyme: Thiamine biosynthetic bifunctional enzyme; found in 1 microbe; source PathBank

Reaction type: Thiamine biosynthesis